Kinase: MYLK2 (myosin light chain kinase 2)
Organism: Oryctolagus cuniculus
Source: PhosphoSitePlus kinase-substrate dataset
Notation: residue and position, then seven residues on each side, with modifiable residues in lower case

Substrates (1):
- MYLK2 (myosin light chain kinase 2): S235 AKVQGDTsRGIEFQA (in vitro); S161 PAFLHSPsCPAIIAS (in vitro)
